Pathway figure: Heterogenous Clinical Landscape in a Consanguineous Malonic Aciduria Family
Paper: Heterogenous Clinical Landscape in a Consanguineous Malonic Aciduria Family. Sarah Snanoudj, et al. Int J Mol Sci. 2021 Dec;22(23):12633. PMC8658006, F1

Caption: Simplified malonic acid pathway. ACC: acetyl-CoA carboxylase; ACS: acetyl-CoA synthetase; CACT: carnitine-acylcarnitine translocase; CoA: coenzyme A; CPT: carnitine-palmitoyl transferase; FAS: fatty acid synthase; MCD: malonyl-CoA decarboxylase; SDH: succinate dehydrogenase; TCA cycle: tricarboxylic acid cycle; IMM: inner mitochondrial membrane; OMM: outer mitochondrial membrane.
